Organism: Homo sapiens

Regulation collected from pathway and interaction resources:
- Small molecules without a cited paper, each acts on [this gene product]: 60750 [CancerDrugsDB]

Intercellular roles and location: ecm, intracellular, secreted, transmembrane

Target: XYLT2
Identifier: Q9H1B5
Protein name: Xylosyltransferase 2